Relations of Homo sapiens GLRA2 in Comparative Toxicogenomics Database, through Pathway Commons

GLRA2 is affected by 17beta-hydroxy-17-methylestra-4,9,11-trien-3-one [PMID 17010675]; benzo[a]pyrene [PMID 27901495]; fipronil [PMID 22035056]; hexachlorocyclohexane [PMID 22035056]; sodium arsenite [PMID 24570342].